Automatic matches of the figure's words to Homo sapiens gene names (unchecked): SPEF1, MAT2A, ZNF2

Caption: Bisexual mating of Cryptococcus neoformans. Under mating-inducing conditions, a and α cells undergo cell fusion. The early events during mating are controlled by the pheromone sensing and response pathway. Following cell fusion, the original zygote sends out the dikaryotic hypha, which grows filamentously as heterokaryotic dikaryons. Nuclear fusion and meiosis occur in the basidium formed at the tip of the aerial hypha. Four chains of spores are then generated from the basidium. Transcription factor Mat2 is essential for cell fusion (), the mating-type-specific homeodomain complex Sxi1α/Sxi2a is specifically required for dikaryotic hypha formation and the completion of sexual development (, ), and the transcription factor Znf2 is essential for hyphal formation under all conditions (, ).
Paper: Prezygotic and Postzygotic Control of Uniparental Mitochondrial DNA Inheritance in Cryptococcus neoformans. Rachana Gyawali, et al. mBio. 2013 Mar-Apr;4(2):e00112-13. PMC3638309, F1
Pathway figure: Bisexual mating of Cryptococcus neoformans
